Pathway: fatty acid biosynthesis
Organism: Escherichia coli O81 (strain ED1a)

Class: Lipid metabolism

Member: Acyl carrier protein, gene acpP (ECED1_1237), UniProt B7MTM4
  Location: Cytoplasm
  Function: Carrier of the growing fatty acid chain in fatty acid biosynthesis.
  Evidence for the pathway: by sequence model
Member: 3-hydroxydecanoyl-[acyl-carrier-protein] dehydratase, gene fabA (ECED1_0977), UniProt B7MS65, EC 4.2.1.59, 5.3.3.14
  a (3R)-hydroxyacyl-[ACP] = a (2E)-enoyl-[ACP] + H2O [RHEA:13097]
  (3R)-hydroxydecanoyl-[ACP] = (2E)-decenoyl-[ACP] + H2O [RHEA:41860]
  (2E)-decenoyl-[ACP] = (3Z)-decenoyl-[ACP] [RHEA:23568]
  Location: Cytoplasm
  Evidence for the pathway: by sequence model
